CATIP-AS2 (Homo sapiens): relations recorded in Comparative Toxicogenomics Database

CATIP-AS2 is affected by S-(1,2-dichlorovinyl)-L-cysteine [PMID 35811015].